FTSJ1: pathway-derived functional interactions
Reactome functional interaction network. Organism: Homo sapiens.

- FTSJ1 is acted on by [activation] THADA.